# RRM2B
Organism: Homo sapiens

Complexes listed under this subunit:
- RRM2B x2 [PDB; PDB:2vux, PDB:4djn, PDB:3hf1]